MNXR117954: RXN-13226.c

Reaction: 2 S-adenosyl-L-homocysteine (MNXM1102167) + N-terminal N,N-dimethyl-L-prolyl-L-prolyl-L-lysyl residue (MNXM97452) = 2 S-adenosyl-L-methionine (MNXM1363767) + N-terminal L-prolyl-L-prolyl-L-lysine residue (MNXM97454)
Not balanced or not checked.
Compounds:
- S-adenosyl-L-homocysteine (MNXM1102167; chebi:57856), C14H20N6O5S, charge 0, SMILES NC1=NC=NC2=C1N=CN2[C@@H]1O[C@H](CSCC[C@H]([NH3+])C(=O)[O-])[C@@H](O)[C@H]1O
- N-terminal N,N-dimethyl-L-prolyl-L-prolyl-L-lysyl residue (MNXM97452; chebi:138318), C18H33N4O3*, charge 2, SMILES [*]C(=O)[C@H](CCCC[NH3+])NC(=O)[C@@H]1CCCN1C(=O)[C@@H]1CCC[N+]1(C)C
- S-adenosyl-L-methionine (MNXM1363767; chebi:59789), C15H23N6O5S, charge 1, SMILES C[S+](CC[C@H]([NH3+])C(=O)[O-])C[C@H]1O[C@@H](N2C=NC3=C2N=CN=C3N)[C@H](O)[C@@H]1O
- N-terminal L-prolyl-L-prolyl-L-lysine residue (MNXM97454; chebi:138059), C16H29N4O3*, charge 2, SMILES [*]C(=O)[C@H](CCCC[NH3+])NC(=O)[C@@H]1CCCN1C(=O)[C@@H]1CCC[NH2+]1
EC numbers: 2.1.1.244 (protein N-terminal methyltransferase)

The same reaction in each source database:
- MetaCyc RXN-13226: 2 S-adenosyl-L-methionine + an N-terminal-PPK-[protein] => 2 S-adenosyl-L-homocysteine + an N terminal N,N-dimethyl-PPK-[protein] + 2 H+
- ModelSEED rxn23482 (RXN-13226.c): 2 S-Adenosyl-L-methionine + N-terminal-PPK = 2 S-Adenosyl-homocysteine + 2 H+ + NN-dimethyl-terminal-PPK
